EC 2.7.1.16: ribulokinase (BRENDA)
Reaction: ATP + L(or D)-ribulose = ADP + L(or D)-ribulose 5-phosphate
Class: Transferases > Transferring phosphorus-containing groups > Phosphotransferases with an alcohol group as acceptor
Synonyms: AraB, AraK, L-ribulokinase, ribulokinase (phosphorylating)
BRENDA pathways: degradation of pentoses; degradation of sugar alcohols
KEGG pathways: Pentose and glucuronate interconversions
MetaCyc pathways: D-arabinitol degradation I; D-arabinose degradation I; D-arabinose degradation V; D-xylose degradation I; L-arabinose degradation I; L-lyxose degradation; ribitol degradation I; xylitol degradation I

Lee, N.; Bendet, I. Crystalline L-ribulokinase from Escherichia coli (1967), J. Biol. Chem., 242, 2043-2050.
Organisms: Escherichia coli, Escherichia coli bB/r
Protein: mutant araA-2 [Escherichia coli, Escherichia coli bB/r]
Natural substrates and products: ATP + D-ribulose -> ADP + D-ribulose 5-phosphate [Escherichia coli, Escherichia coli bB/r]; ATP + L-ribulose -> ADP + L-ribulose 5-phosphate (inducible enzyme of L-arabinose catabolism) [Escherichia coli, Escherichia coli bB/r]
Substrates and products: ATP + L-ribulose -> ADP + L-ribulose 5-phosphate (no substrates are both isomers of xylulose and other aldopentoses) [Escherichia coli, Escherichia coli bB/r]
Metals and ions: Mg2+ (requirement, Km-value: 1.3 mM) [Escherichia coli]
KM: 0.076 mM for ATP (37°C, pH 7.6) [Escherichia coli]; 0.111 mM for L-ribulose (37°C, pH 7.6) [Escherichia coli]; 0.27 mM for D-ribulose (37°C, pH 7.6) [Escherichia coli]
Specific activity: 833 µmol/min/mg [Escherichia coli]
Localisation: cytosol [Escherichia coli]
Molecular weight: 96500-100000 Da (osmotic pressure measurement, ultracentrifugation, ultracentrifugation and diffusion method) [Escherichia coli]
Temperature optimum: 37 °C (assay at) [Escherichia coli]
pH stability: 7.6 (and above, stable at least 30 min at 60.5°C) [Escherichia coli]
Thermal stability: 60.5 °C (at least 30 min stable at pH 7.6) [Escherichia coli]

Burman, D.P.; Horecker, B.L. Pentose fermentation by Lactobacillus plantarum. III. Ribulokinase (1958), J. Biol. Chem., 231, 1039-1051.
Organisms: Lactiplantibacillus plantarum, Lactiplantibacillus plantarum 124-2
Natural substrates and products: ATP + D-ribulose -> ADP + D-ribulose 5-phosphate [Lactiplantibacillus plantarum, Lactiplantibacillus plantarum 124-2]; ATP + L-ribulose -> ADP + L-ribulose 5-phosphate [Lactiplantibacillus plantarum, Lactiplantibacillus plantarum 124-2]
Substrates and products: ATP + D-ribulose -> ADP + D-ribulose 5-phosphate (phosphorylation at 25% the rate of L-isomer) [Lactiplantibacillus plantarum, Lactiplantibacillus plantarum 124-2]
Metals and ions: Mg2+ [Lactiplantibacillus plantarum]
Inhibitors (-): p-chloromercuribenzoate [Lactiplantibacillus plantarum]
Specific activity: 11.6 µmol/min/mg [Lactiplantibacillus plantarum]
pH optimum: 7 [Lactiplantibacillus plantarum]
pH range: 6-7.7 (about half-maximal activity at pH 6 and pH 7.7) [Lactiplantibacillus plantarum]
Temperature optimum: 37 °C (assay at) [Lactiplantibacillus plantarum]
pH stability: 6 (unstable below) [Lactiplantibacillus plantarum]
Stability: dilute enzyme solutions are highly unstable [Lactiplantibacillus plantarum]; GSH stabilizes, but does not reactivate [Lactiplantibacillus plantarum]
Storage: deeply frozen, several months [Lactiplantibacillus plantarum]

Simpson, F.J.; Wood, W.A. L-ribulose-5-phosphate: formation by purified kinase from Aerobacter aerogenes (1956), J. Am. Chem. Soc., 78, 5452-5453.
Organisms: Klebsiella aerogenes
Natural substrates and products: ATP + D-ribulose -> ADP + D-ribulose 5-phosphate; ATP + L-ribulose -> ADP + L-ribulose 5-phosphate (inducible enzyme of L-arabinose catabolism)
Substrates and products: ATP + L-ribulose -> ADP + L-ribulose 5-phosphate (ADP or UTP)
Metals and ions: Mg2+
Temperature optimum: 20 °C (room temperature, assay at)
Purification: partial

Lee, L.V.; Gerratana, B.; Cleland, W.W. Substrate specificity and kinetic mechanism of Escherichia coli ribulokinase (2001), Arch. Biochem. Biophys., 396, 219-224.
Organisms: Escherichia coli, Escherichia coli bB/r
Protein: mutant araA-2 [Escherichia coli, Escherichia coli bB/r]
Natural substrates and products: ATP + D-ribulose -> ADP + D-ribulose 5-phosphate [Escherichia coli, Escherichia coli bB/r]; ATP + L-ribulose -> ADP + L-ribulose 5-phosphate [Escherichia coli, Escherichia coli bB/r]
Substrates and products: D-ribitol + ATP -> D-ribitol 5-phosphate + ADP [Escherichia coli]; D-xylulose + ATP -> D-xylose 5-phosphate + ADP [Escherichia coli, Escherichia coli bB/r]; L-arabitol + ATP -> L-arabitol 5-phosphate + ADP [Escherichia coli, Escherichia coli bB/r]; L-xylulose + ATP -> L-xylose 5-phosphate + ADP [Escherichia coli, Escherichia coli bB/r]
Inhibitors (-): beta,gamma-imidoadenosine 5'-triphosphate (competitive inhibition to MgATP2- and uncompetitive to L-ribulose) [Escherichia coli]; L-erythrulose (competitive inhibition to L-ribulose) [Escherichia coli]
KM: 0.02 mM for ATP (22°C, pH 7.5, L-ribulose) [Escherichia coli]; 0.027 mM for ATP (22°C, pH 7.5, D-ribulose or L-xylulose) [Escherichia coli]; 0.14 mM for L-ribulose (22°C, pH 7.5) [Escherichia coli]; 0.3-0.5 mM for ATP (22°C, pH 7.5, D-xylulose, D-ribitol or L-arabitol) [Escherichia coli]; 0.39 mM for D-ribulose (22°C, pH 7.5) [Escherichia coli]; 3.4 mM for L-xylulose (22°C, pH 7.5) [Escherichia coli]; 4 mM for L-arabitol (22°C, pH 7.5) [Escherichia coli]; 5.5 mM for D-ribitol (22°C, pH 7.5) [Escherichia coli]; 7 mM for ATP (22°C, pH 7.5, without any sugar) [Escherichia coli]; 16 mM for D-xylulose (22°C, pH 7.5) [Escherichia coli]
kcat: 0.84 s-1 for ATP (22°C, pH 7.5, without any sugar) [Escherichia coli]; 33 s-1 for D-xylulose (22°C, pH 7.5) [Escherichia coli]; 64 s-1 for L-arabitol (22°C, pH 7.5) [Escherichia coli]; 70 s-1 for L-xylulose (22°C, pH 7.5) [Escherichia coli]; 74 s-1 for D-ribulose (22°C, pH 7.5) [Escherichia coli]; 80 s-1 for L-ribulose (22°C, pH 7.5) [Escherichia coli]; 109 s-1 for D-ribitol (22°C, pH 7.5) [Escherichia coli]

Kawaguchi, H.; Sasaki, M.; Vertes, A.A.; Inui, M.; Yukawa, H. Engineering of an L-arabinose metabolic pathway in Corynebacterium glutamicum (2008), Appl. Microbiol. Biotechnol., 77, 1053-1062.
Organisms: Escherichia coli
Cloning: expression in Corynebacterium glutamicum. Corynebacterium glutamicum is metabolically engineered to broaden its substrate utilization range to include L-arabinose. The resultant CRA1 recombinant strain expressed the Escherichia coli genes araA, araB, and araD encoding L-arabinose isomerase, L-ribulokinase, and L-ribulose-5-phosphate 4-epimerase, respectively, under the control of a constitutive promoter. Unlike the wild-type strain, CRA1 is able to grow on mineral salts medium containing L-arabinose as the sole carbon and energy source. The three cloned genes are expressed to the same levels whether cells are cultured in the presence of D-glucose or L-arabinose. Strain CRA1 is able to utilize L-arabinose as a substrate for organic acid production even in the presence of D-glucose
Names used: AraB

Wiedemann, B.; Boles, E. Codon-optimized bacterial genes improve L-arabinose fermentation in recombinant Saccharomyces cerevisiae (2008), Appl. Environ. Microbiol., 74, 2043-2050.
Organisms: Escherichia coli
Cloning: expression in Saccharomyces cerevisiae. Improvement of a bacterial L-arabinose utilization pathway consisting of L-arabinose isomerase from Bacillus subtilis and L-ribulokinase and L-ribulose-5-phosphate 4-epimerase from Escherichia coli after expression of the corresponding genes in Saccharomyces cerevisiae. These improvements make up a new starting point for the construction of more-efficient industrial L-arabinose-fermenting yeast strains by evolutionary engineering
Application: biotechnology (improvement of a bacterial L-arabinose utilization pathway consisting of L-arabinose isomerase from Bacillus subtilis and L-ribulokinase and L-ribulose-5-phosphate 4-epimerase from Escherichia coli after expression of the corresponding genes in Saccharomyces cerevisiae. These improvements make up a new starting point for the construction of more-efficient industrial L-arabinose-fermenting yeast strains by evolutionary engineering)

Zhang, L.; Leyn, S.A.; Gu, Y.; Jiang, W.; Rodionov, D.A.; Yang, C. Ribulokinase and transcriptional regulation of arabinose metabolism in Clostridium acetobutylicum (2012), J. Bacteriol., 194, 1055-1064.
Organisms: Clostridium acetobutylicum
Substrates and products: ATP + L-ribulose -> ADP + L-ribulose 5-phosphate (the enzyme is highly specific to L-ribulose); the enzyme is incapable of phosphorylating D-xylulose, D-glucose, D-fructose, and D-ribose
KM: 0.96 mM for L-ribulose (in 50 mM Tris buffer (pH 7.5), at 30°C)
kcat: 41 s-1 for L-ribulose (in 50 mM Tris buffer (pH 7.5), at 30°C)
Function: malfunction (inactivation of the araK gene severely impairs the growth on arabinose)
Cloning: expressed in Escherichia coli
Purification: Ni-NTA affinity column chromatography
Names used: AraK

Agarwal, R.; Burley, S.K.; Swaminathan, S. Structural insight into mechanism and diverse substrate selection strategy of L-ribulokinase (2012), Proteins, 80, 261-268.
Organisms: Halalkalibacterium halodurans
Protein: araB (Q9KBQ3)
Substrates and products: ATP + D-ribulose -> ADP + D-ribulose 5-phosphate (the enzyme can recognize both L- and D-configurations of ribulose and catalyze phosphate addition to C5 with comparable kcat values); ATP + L-ribulose -> ADP + L-ribulose 5-phosphate (the enzyme can recognize both L- and D-configurations of ribulose and catalyze phosphate addition to C5 with comparable kcat values)
Inhibitors (-): L-erythrulose (competitive inhibition)
Crystal structure: in complex with L-ribulose, vapor diffusion method, using 30% (w/v) PEG4000, 0.2 M sodium acetate, 0.1 M Tris, pH 8.5
Cloning: expressed in Escherichia coli BL21(DE3)-codon+RIL cells
Names used: AraB; L-ribulokinase

Tokgoz, M.; Inan, K.; Belduz, A.; Gedikli, A.; Canakci, S. Cloning, purification, and characterization of a thermophilic ribulokinase from Anoxybacillus kestanbolensis AC26Sari (2014), Turk. J. Biol., 38, 633-639.
Organisms: Anoxybacillus kestanbolensis, Anoxybacillus kestanbolensis AC26Sari
Protein: U5JE22 [Anoxybacillus kestanbolensis, Anoxybacillus kestanbolensis AC26Sari]
Substrates and products: ATP + D-ribulose -> ADP + D-ribulose 5-phosphate [Anoxybacillus kestanbolensis, Anoxybacillus kestanbolensis AC26Sari]; ATP + L-ribulose -> ADP + L-ribulose 5-phosphate (about 45% of the activity with D-ribulose) [Anoxybacillus kestanbolensis, Anoxybacillus kestanbolensis AC26Sari]; D-xylulose + ATP -> D-xylulose 5-phosphate + ADP (about 20% of the activity with D-ribulose) [Anoxybacillus kestanbolensis, Anoxybacillus kestanbolensis AC26Sari]; L-xylulose + ATP -> L-xylulose 5-phosphate + ADP (about 20% of the activity with D-ribulose) [Anoxybacillus kestanbolensis, Anoxybacillus kestanbolensis AC26Sari]
Metals and ions: Mg2+ (1 mM, increases ribulokinase activity up to 633%) [Anoxybacillus kestanbolensis]
Activators (+): 2-mercaptoethanol (20 mM, increases ribulokinase activity up to 175%) [Anoxybacillus kestanbolensis]
Inhibitors (-): not inhibitory or activating: K+,Li+, Ca2+, and EDTA [Anoxybacillus kestanbolensis]
KM: 0.94 mM for D-ribulose (pH 9.0, 60°C) [Anoxybacillus kestanbolensis]
Subunits: x * 61000, SDS-PAGE [Anoxybacillus kestanbolensis]
Molecular weight: 61000 Da (x * 61000, SDS-PAGE) [Anoxybacillus kestanbolensis]
pH optimum: 9 [Anoxybacillus kestanbolensis]
pH range: 5-10 [Anoxybacillus kestanbolensis]
Temperature optimum: 60 °C [Anoxybacillus kestanbolensis]
Temperature range: 50-75 °C [Anoxybacillus kestanbolensis]
pH stability: 10 (30 min, 70% residual activity) [Anoxybacillus kestanbolensis]
Thermal stability: 60 °C (30 min, at least 90% residual activity) [Anoxybacillus kestanbolensis]
Cloning: expression in Escherichia coli [Anoxybacillus kestanbolensis]
Names used: AraB [Anoxybacillus kestanbolensis]